Type: protein
Organism: Homo sapiens

Targets:
- [this protein] up-regulates DVL2 by binding. PMID 2662247
- [this protein] up-regulates FZD5 by binding. PMID 2662247

Regulator: BAMBI
Identifier: Q13145
Protein name: BMP and activin membrane-bound inhibitor homolog